Weil's disease and akiyami combined vaccine (JAN)
KEGG drug D05330

[Efficacy]
Active immunization

[Interactions]
DDI search

[Cross-references]
PubChem: 17398283
